Pathway figure: Cytokine storm and stress can increase gut dysbiosis/permeability, further contributing to cytokine induced IDO and TDO, leading to kynurenine and kynurenic acid, which activate the AhR to increase CYP1B1 and regulate the NAS/Melatonin ratio
Paper: Melatonin: Roles in influenza, Covid‐19, and other viral infections. George Anderson, et al. Rev Med Virol. 2020 May;30(3):e2109. PMC7235470, F1
Text mining of the figure suggests these Homo sapiens genes: AANAT, AHR, CYP1B1, ASMT, CYP2C19, BMAL1, PDC

Caption: The cytokine storm and stress can increase gut dysbiosis/permeability, further contributing to cytokine induced IDO and TDO, leading to kynurenine and kynurenic acid, which activate the AhR to increase CYP1B1 and regulate the NAS/Melatonin ratio. Other factors, including CYP2C19, mGluR5, P2Y1, and O‐demethylation can also regulate the NAS/melatonin ratio. The miRNAs, miR‐7, miR‐375, and miR‐451 are increased following many viral infections, thereby suppressing 14‐3‐3 and the stabilization of AANAT, leading to melatonergic pathway inhibition. The suppression of melatonin, including from an increase in the NAS/melatonin ratio, attenuates melatonin's induction of Bmal1 and therefore the circadian regulation of mitochondria. Bmal1 induces PDC, leading to an increase in OXPHOS, the TCA cycle and the acetyl‐CoA that is a necessary co‐substrate for AANAT and melatonergic pathway activation. The decrease in pineal and mitochondrial melatonin contributes to an increase in the replication and severity of many viral infections. The arrows indicate “stimulation”, with a crossed‐line indicating “inhibitory”
